One subsystem of OptFlux repository model iAbaylyiV4, a genome-scale metabolic model of Acinetobacter baylyi ADP1: 2 reactions and 2 genes.
The model file names no subsystems; reactions are grouped by the subsystem or pathway that their identifiers have in BiGG, VMH, KEGG or MetaCyc, so a group may be only a fragment of its pathway.

- fad + choline ⇌ fadh2 + betaine aldehyde in the cytosol. choline dehydrogenase, encoded by betA [ACIAD1008].
- nad + h2o + betaine aldehyde ⇌ nadh + betaine in the cytosol. betaine-aldehyde dehydrogenase, encoded by betB [ACIAD1009].

Subsystem: glycine betaine biosynthesis I (Gram-negative bacteria)